# (methylthio)acryloyl-CoA hydratase
KEGG ortholog K20036
Symbol: dmdD
EC: 4.2.1.155

[Reactions catalysed]
* 3-(Methylthio)acryloyl-CoA + 2 H2O <=> Acetaldehyde + Methanethiol + CoA + CO2 (R10936)

[Pathways]
* Sulfur metabolism (map00920)
* Metabolic pathways (map01100)
* Microbial metabolism in diverse environments (map01120)

[Modules]
* Dimethylsulfoniopropionate (DMSP) degradation, demethylation pathway, DMSP => methanethiol (M00990)

[Functional classification]
* Enzymes > 4. Lyases > 4.2  Carbon-oxygen lyases > 4.2.1  Hydro-lyases > 4.2.1.155  (methylthio)acryloyl-CoA hydratase

[Cross-references]
* COG: COG1024

[References]
* Tan D et al. Crystal structure of DmdD, a crotonase superfamily enzyme that catalyzes the hydration and hydrolysis of methylthioacryloyl-CoA. PLoS One 8:e63870 (2013) doi:10.1371/journal.pone.0063870
